Regulon: RspR regulon
Species: Klebsiella pneumoniae subsp. pneumoniae MGH 78578
Database: RegPrecise 3
Biological process: L-gulonate utilization
Effector: L-gulonate; D-mannonate
Regulator family: GntR/Others
Regulator locus tag: KPN_01589
Regulog: RspR - Enterobacteriales
Regulator type: Transcription factor
Regulation mode: repressor
Size: 3 genes in 2 operons
Method: comparative genomics reconstruction; positions are relative to the first gene's start codon

Regulated operons:
- rspD. Site: TCTTCTTGTATGGTAGTTGA at -132 (score 5.2). Genes: rspD (KPN_01587): D-mannonate oxidoreductase (EC 1.1.1.57).
- rspB-rspC. Site: CATACTTGTATGGTAATAAA at -49 (score 5.3). Genes: rspB (KPN_03621): L-gulonate dehydrogenase, COG1063 family; rspC (KPN_03622): Putative gulonate transporter, MFS superfamily, COG2271 family.
